Pathway: N(7)-methylguanine-tRNA biosynthesis
Organism: Pseudomonas savastanoi pv. phaseolicola (strain 1448A / Race 6) (Pseudomonas syringae pv. phaseolicola (strain 1448A / Race 6))

Class: tRNA modification

Member: tRNA (guanine-N(7)-)-methyltransferase, gene trmB (PSPPH_4773), UniProt Q48CM0, EC 2.1.1.33
  guanosine(46) in tRNA + S-adenosyl-L-methionine = N(7)-methylguanosine(46) in tRNA + S-adenosyl-L-homocysteine [RHEA:42708]
  Evidence for the pathway: by sequence model
